Metabolic pathway of of 5-FU
Dihydropyrimidine dehydrogenase polymorphisms and fluoropyrimidine toxicity: ready for routine clinical application within personalized medicine?. Marzia Del Re, et al. EPMA J. 2010 Sep;1(3):495-502. PMC3405332, F1

Metabolic pathway of of 5-FU. 5-FdUMP/UDP/UTP: 5-fluorodeoxyuridine-mono/di/triphosphate; 5-FUMP/UDP/UTP: 5-fluorouridine-mono/di/triphosphate; 5-FUH2: 5,6-dihydro-5-fluorouracil FUPA: α-fluoro-β-ureidopropionic acid; FBAL: α-fluoro-β-alanine; DPD: dihydropyrimidine dehydrogenase; TP: thymidine phosphorylase; TS: thymidylate synthase
